Regulator: NVL (nuclear VCP like)
Species: Homo sapiens
Database: CollecTRI2
Regulator class: other regulator or complex
Content: signed links from curated resources and from text mining of abstracts (ExTRI2); counts in brackets are statements of an increase or a decrease

Targets with no sign in the literature, given a positive sign by the database's default rules (2):
- CKM (creatine kinase, M-type): TFactS
- TNNI1 (troponin I1, slow skeletal type): TFactS
